Cherp (MGI:MGI:106417)
Organism: Mus musculus
Type: Gene Ontology causal activity model

Annotated activities:
- Cherp acts causally upstream of or within negative regulation of cell population proliferation [sequence orthology: GO_REF:0000008]
- Cherp acts causally upstream of or within intracellular calcium ion homeostasis [sequence orthology: GO_REF:0000008]
Other statements:
- Cherp (located in cytoplasm) [sequence orthology: GO_REF:0000008]